Organism: Yersinia enterocolitica serotype O:8 / biotype 1B (strain NCTC 13174 / 8081)

Sub-pathway: L-histidine from 5-phospho-alpha-D-ribose 1-diphosphate
Step 1 of 9: ATP phosphoribosyltransferase, gene hisG (YE2765), UniProt A1JTV7, EC 2.4.2.17
  1-(5-phospho-beta-D-ribosyl)-ATP + diphosphate = 5-phospho-alpha-D-ribose 1-diphosphate + ATP [RHEA:18473]
  Cofactors: Mg(2+)
  Regulation: Feedback inhibited by histidine.
  Location: Cytoplasm
  Function: Catalyzes the condensation of ATP and 5-phosphoribose 1-diphosphate to form N'-(5'-phosphoribosyl)-ATP (PR-ATP). Has a crucial role in the pathway because the rate of histidine biosynthesis seems to be controlled primarily by regulation of HisG enzymatic activity.
  Evidence for the pathway: by sequence model
Step 4 of 9: 1-(5-phosphoribosyl)-5-[(5-phosphoribosylamino)methylideneamino] imidazole-4-carboxamide isomerase, gene hisA (YE2770), UniProt A1JTW2, EC 5.3.1.16
  1-(5-phospho-beta-D-ribosyl)-5-[(5-phospho-beta-D-ribosylamino)methylideneamino]imidazole-4-carboxamide = 5-[(5-phospho-1-deoxy-D-ribulos-1-ylimino)methylamino]-1-(5-phospho-beta-D-ribosyl)imidazole-4-carboxamide [RHEA:15469]
  Location: Cytoplasm
  Evidence for the pathway: by sequence model
Step 5 of 9: Imidazole glycerol phosphate synthase subunit HisF, gene hisF (YE2771), UniProt A1JTW3, EC 4.3.2.10
  5-[(5-phospho-1-deoxy-D-ribulos-1-ylimino)methylamino]-1-(5-phospho-beta-D-ribosyl)imidazole-4-carboxamide + L-glutamine = D-erythro-1-(imidazol-4-yl)glycerol 3-phosphate + 5-amino-1-(5-phospho-beta-D-ribosyl)imidazole-4-carboxamide + L-glutamate + H(+) [RHEA:24793]
  Location: Cytoplasm
  Evidence for the pathway: by sequence model
Step 7 of 9: Histidinol-phosphate aminotransferase, gene hisC (YE2767), UniProt A1JTV9, EC 2.6.1.9
  L-histidinol phosphate + 2-oxoglutarate = 3-(imidazol-4-yl)-2-oxopropyl phosphate + L-glutamate [RHEA:23744]
  Cofactors: pyridoxal 5'-phosphate
  Evidence for the pathway: by sequence model

Pathway: L-histidine biosynthesis (amino-acid biosynthesis) in Yersinia enterocolitica serotype O:8 / biotype 1B (strain NCTC 13174 / 8081).
